TGFB signaling during PE cell EMT
TRANSFORMING GROWTH FACTOR-β STIMULATES EPITHELIAL-MESENCHYMAL TRANSFORMATION IN THE PROEPICARDIUM. Harold E. Olivey, et al. Dev Dyn. ;235(1):50-59. PMC3160345, Fig. 7

Model of TGFβ signaling during PE cell EMT. While TGFβ stimulates PE explant cells to undergo EMT, caALK5 is insufficient to recapitulate this response. caALK2 drives PE cells to undergo activation, the first step in EMT, while Smad6 inhibits epithelial cell activation. BMP-7 does not stimulate epithelial cell activation, suggesting ALK2-mediated activation is independent of BMP-7 signaling via the Type II activin receptor (ActRII). These data are consistent with a model where TGFβ signals via ALK2, and possibly a second unidentified pathway, to elicit EMT in PE explants. Data from the endocardial cushion model of EMT suggest that ALK2 signaling may also require TBRIII.

Possible Homo sapiens genes, matched automatically to the figure's text: TGFB2, SMAD3, TGFB3, ACVR2A, SMAD2, TGFB1, ACVR1, SMAD6, SMAD5, TGFBR2, TGFBR1, SMAD4, SMAD1, BMP7, SMAD9, SMAD7
